Pathway figure: mAb B1C4 reversed the immunosuppression of Jurkat cells caused by co-culture with HePG2 cells through inhibiting PTEN and activating PI3K/AKT/mTOR signaling pathway
Paper: The Immunostimulative Effect and Mechanisms of a Novel Mouse Anti-Human PD-1 Monoclonal Antibody on Jurkat Lymphocytic Cells Cocultured with Hepatoma Cells. Ziwei Li, et al. Onco Targets Ther. 2020;13:12225-12241. PMC7708315, F9
Candidate Homo sapiens genes, from OCR of the figure and alias matching: PDCD1, PTEN, CD274, MTOR, BAX, IL2
